MNXR194639: reaction in the MetaNetX namespace

Reaction: (2S,4S,5S)-2-amino-6-(3,4-dihydroxyphenyl)-4-hydroxy-5-(methylamino)hexanoyl-[peptidyl-carrier protein] + O2 = (2S,4S)-2-amino-4-[(3S)-7,8-dihydroxy-1,2,3,4-tetrahydroisoquinolin-3-yl]-4-hydroxybutanoyl-[peptidyl-carrier protein] + H2O2
Not balanced or not checked.

The same reaction in each source database:
- Rhea 66628: (2S,4S,5S)-2-amino-6-(3,4-dihydroxyphenyl)-4-hydroxy-5-(methylamino)hexanoyl-[peptidyl-carrier protein] + O2 = (2S,4S)-2-amino-4-[(3S)-7,8-dihydroxy-1,2,3,4-tetrahydroisoquinolin-3-yl]-4-hydroxybutanoyl-[peptidyl-carrier protein] + H2O2
